muscarinic toxin 7
organism not stated, Comparative Toxicogenomics Database, MeSH C419876

Interactions in context:
- muscarinic toxin 7 binds to and results in decreased activity of CHRM1 protein (PMID 18991861)
